A biosynthetic gene cluster
Organism: Streptomyces sp. 71268 (NCBI taxon 3002640)
Biosynthetic class: NRPS, Type I
Locus: CP114200, positions 659350-723544. Evidence linking the locus to the compound: Correlation of genomic and metabolomic data [doi:10.1021/acschembio.2c00958]
Locus: CP114200, positions 6998077-7012081. Evidence linking the locus to the compound: Correlation of genomic and metabolomic data [doi:10.1021/acschembio.2c00958]
Annotation: completeness complete, quality high, entry pending.

The genes for synthesis of the 2,3-dihydroxybenzoate (DHB) starter unit are found in the second locus. 

Genes, in cluster order
- OYE22_02405 (WEV24175.1; 612 aa, - strand): ABC transporter ATP-binding protein. predicted role: transport
- OYE22_02410 (WEV24176.1; 579 aa, - strand): ABC transporter ATP-binding protein. predicted role: transport
- OYE22_02415 (WEV24177.1; 267 aa, - strand): siderophore-interacting protein. predicted role: other
- OYE22_02420 (WEV24178.1; 331 aa, + strand): ABC transporter substrate-binding protein. predicted role: transport
- OYE22_02425 (WEV24179.1; 5768 aa, - strand): amino acid adenylation domain-containing protein. predicted role: biosynthetic; domain order Condensation_DCL - AMP-binding - PCP - Epimerization - TIGR01720 - Condensation_DCL - AMP-binding - PCP - Condensation_LCL - AMP-binding - PCP - Epimerization - Condensation_DCL - AMP-binding - PCP - Epimerization - TIGR01720
- OYE22_02430 (WEV24180.1; 5376 aa, - strand): amino acid adenylation domain-containing protein. predicted role: biosynthetic; domain order NRPS-COM_Nterm - Condensation_DCL - AMP-binding - PCP - Condensation_LCL - AMP-binding - PCP - Epimerization - TIGR01720 - Cglyc - AMP-binding - PCP - Condensation_LCL - AMP-binding - PCP - Epimerization - TIGR01720 - NRPS-COM_Cterm
- OYE22_02435 (WEV24181.1; 5883 aa, - strand): amino acid adenylation domain-containing protein. predicted role: biosynthetic; domain order Condensation_Starter - AMP-binding - PCP - Condensation_LCL - AMP-binding - PCP - Condensation_LCL - AMP-binding - PCP - Condensation_LCL - AMP-binding - PCP - Condensation_DCL - AMP-binding - PCP - Epimerization - TIGR01720
- OYE22_02440 (WEV24182.1; 668 aa, - strand): multicopper oxidase domain-containing protein
- OYE22_02445 (WEV24183.1; 72 aa, - strand): MbtH family protein. predicted role: biosynthetic, additional
- OYE22_02450 (WEV24184.1; 384 aa, - strand): iron chelate uptake ABC transporter family permease subunit. predicted role: transport
- OYE22_02455 (WEV29578.1; 338 aa, - strand): iron chelate uptake ABC transporter family permease subunit. predicted role: transport
- OYE22_02460 (WEV24185.1; 318 aa, - strand): methionyl-tRNA formyltransferase. predicted role: biosynthetic, additional

References: doi:10.1021/acschembio.2c00958

This cluster makes Megalochelin (MIBiG BGC0002994).

Compounds
- Megalochelin: C60H90N18O24, 1446.6375 Da; class Macrocyclic; SMILES CC(C)CC1NC(=O)C(CO)NC(=O)C(C(C)O)NC(=O)CNC(=O)CNC(=O)C2=CC=C(C3=C(CC(C(=O)NC(C(=O)NC(CCC(N)=O)C(=O)NC(CCCN(O)C=O)C(=O)NCC(=O)NC(CO)C(=O)NC4CCCN(O)C4=O)C(C)C)NC(=O)C(C(C)O)NC1=O)N=CN3)C(O)=C2O; bioactivity: anti-Gram-negative at 172.0 micromolar; structure evidence: NMR [doi:10.1021/acschembio.2c00958]; MS/MS [doi:10.1021/acschembio.2c00958]; Chemical derivatisation [doi:10.1021/acschembio.2c00958]